MNXR172031: pyrethroid hydrolase

Reaction: 3-(2,2-dichlorovinyl)-2,2-dimethylcyclopropanecarboxylic acid + cyanide + 3-phenoxybenzaldehyde = cis-Cypermethrin + H2O
Not balanced or not checked.
EC numbers: 3.1.1.88 (pyrethroid hydrolase)

The same reaction in each source database:
- SABIO-RK 14124: H2O + cis-Cypermethrin = Cyanide + cis-Dichlorochrysanthemic acid + 3-Phenoxybenzaldehyde
